mTORC2 in cell metabolism
Weighing In on mTOR Complex 2 Signaling: The Expanding Role in Cell Metabolism. Yongting Luo, et al. Oxid Med Cell Longev. 2018;2018:7838647. PMC6232796, F3

mTORC2 in cell metabolism. (a) mTORC2 promotes glucose metabolism via glycolysis and PPP (pentose phosphate pathway). In response to growth factors, mTORC2 activates glucose catabolism through two main factors, Akt and c-Myc. Akt activates glycolysis at both transcriptional and posttranslational levels. c-Myc enhances the expression of genes involved in glycolysis and PPP. Activated factors are shown in red letters; suppressed factors are shown in blue. Solid line indicates direct regulation; dash line indicates indirect regulation. (b) mTORC2 promotes lipogenesis via Akt-dependent and -independent mechanisms. mTORC2 activates, via Akt, SREBP and ChREBP, two transcription factors for the expression of lipogenic genes, such as ACLY, ACC, FAS, and SCD1. mTORC2 may also stimulate lipogenesis by activating mTORC1 in an Akt-independent manner. (c) mTORC2 regulates amino acids and nucleotide metabolism. mTORC2 regulates amino acid transport by modulating activity of amino acid transporters, SLC7A5 and SLC38A2, and antiporter, xCT. In addition, mTORC2 activates glutamine transporters, SLC1A5 and SLC38A5, via c-Myc to promote glutamine uptake. By activating glycolysis, mTORC2 increases the production of 3-phospholycerate and pyruvate, which can be used to synthesize serine and alanine. mTORC2 promotes glutaminolysis via c-Myc, which transforms glutamine to glutamate and aspartate. Purine synthesis can be stimulated by mTORC2 through Akt-mediated activation of transketolase. Description of the abbreviations listed is contained within this review.

Text mining of the figure suggests these Homo sapiens genes: ACLY, PGD, FAS, FOXO1, LDHA, PDK1, G6PD, SLC38A2, GLS, SLC7A5
